L-valine biosynthesis in Prochlorococcus marinus (strain MIT 9313)

Class: Amino-acid biosynthesis

Sub-pathway: L-valine from pyruvate
Step 2 of 4: Ketol-acid reductoisomerase (NADP(+)), gene ilvC (PMT_0313), UniProt Q7V8M5, EC 1.1.1.86
  (2R)-2,3-dihydroxy-3-methylbutanoate + NADP(+) = (2S)-2-acetolactate + NADPH + H(+) [RHEA:22068]
  (2R,3R)-2,3-dihydroxy-3-methylpentanoate + NADP(+) = (S)-2-ethyl-2-hydroxy-3-oxobutanoate + NADPH + H(+) [RHEA:13493]
  Cofactors: Mg(2+)
  Function: Involved in the biosynthesis of branched-chain amino acids (BCAA). Catalyzes an alkyl-migration followed by a ketol-acid reduction of (S)-2-acetolactate (S2AL) to yield (R)-2,3-dihydroxy-isovalerate. In the isomerase reaction, S2AL is rearranged via a Mg-dependent methyl migration to produce 3-hydroxy-3-methyl-2-ketobutyrate (HMKB). In the reductase reaction, this 2-ketoacid undergoes a metal-dependent reduction by NADPH to yield (R)-2,3-dihydroxy-isovalerate.
  Evidence for the pathway: by sequence model
Step 3 of 4: Dihydroxy-acid dehydratase, gene ilvD (PMT_0560), UniProt Q7TV16, EC 4.2.1.9
  (2R)-2,3-dihydroxy-3-methylbutanoate => 3-methyl-2-oxobutanoate + H2O [RHEA:24809]
  (2R,3R)-2,3-dihydroxy-3-methylpentanoate => (S)-3-methyl-2-oxopentanoate + H2O [RHEA:27694]
  Cofactors: [2Fe-2S] cluster, Mg(2+)
  Function: Functions in the biosynthesis of branched-chain amino acids. Catalyzes the dehydration of (2R,3R)-2,3-dihydroxy-3-methylpentanoate (2,3-dihydroxy-3-methylvalerate) into 2-oxo-3-methylpentanoate (2-oxo-3-methylvalerate) and of (2R)-2,3-dihydroxy-3-methylbutanoate (2,3-dihydroxyisovalerate) into 2-oxo-3-methylbutanoate (2-oxoisovalerate), the penultimate precursor to L-isoleucine and L-valine, respectively.
  Evidence for the pathway: by sequence model
